CPK28
Arabidopsis thaliana, iPTMnet

Note: the organism is that of the substrates

Substrates (phosphorylation sites) (1):
- CPK28 (calcium-dependent protein kinase 28): S213 (RLIMS-P); S360 (RLIMS-P); Y463 (RLIMS-P); PMID 28154194, 24438037
